Possible Homo sapiens genes, matched automatically to the figure's text: HMGB1, TLR4, NLRP3, CASP1, IL1B, IL18
Possible Mus musculus genes, matched automatically to the figure's text: Hmgb1, Tlr4, Nlrp3, Casp1, Nfkb2, Il1b, Il18

Caption: (A) Schematic representation of the NLRP3 pathway: After activation of Toll-like receptor (TLR) 4 by High-Mobility-Group-Protein (HMG) B1, nuclear factor ’kappa-light-chain-enhancer’ of activated B-cells (NFKB) 2 is activated and translocates to the nucleus. Here, it enhances transcription of NOD-like receptor protein (Nlrp) 3 and Interleukins. Subsequently, NLRP3, Apoptosis-like-speck protein (ASC) and an inactive precursor of cysteine-dependent aspartate-specific Protease (CASP) 1 assemble to form the NLRP3 inflammasome. Upon activation of the inflammasome, pro-CASP1 is cleaved and activated, which then leads to cleavage of interleukin (IL) 1B and 18, as well as proinflammatory cell death. (B) Relative mRNA levels (ΔΔCt method) of inflammasomal associated genes are analysed 72 h (n ≥ 5), 10 d (n ≥ 5) and 28 d (n ≥ 6) after pilocarpine-induced status epilepticus (SE Pilo) as well as (C) 72 h (n ≥ 4), 5 d (n ≥ 5), 10 d (n ≥ 4) and 28 d (n ≥ 6) after kainic acid-induced SE in hippocampal CA1 (SE KA) compared to non-SE controls (Ctr Pilo/Ctr KA). Relative mRNA levels of NOD-like receptor protein (Nlrp) 3 and other inflammasomal associated genes such as Asc, Casp1, Tlr4, and Nfkb2 are quantified with ΔΔCt method normalized to the ubiquitously expressed (encoding proteins that are required for all cell types) housekeeping gene β-actin after SE. Data is shown as mean ± SD and analysed with 2way ANOVA followed by Sidak’s post hoc test. Asterisks indicate significant differences between groups (control vs. SE): *p < 0.05, **p < 0.01, ***p < 0.001, ****p < 0.0001. Detailed statistical values are found in .
Paper: Characterisation of NLRP3 pathway-related neuroinflammation in temporal lobe epilepsy. Malin S. Pohlentz, et al. PLoS One. 2022;17(8):e0271995. PMC9380933, F1
Pathway figure: mRNA expression of NLRP3 and associated signalling molecules are differently regulated after SE elicited by pilocarpine or kainic acid
